(2E,6E)-farnesyl diphosphate = germacrene D + diphosphate
Rhea reaction RHEA:68716

Left side:
- (2E,6E)-farnesyl diphosphate [2-trans,6-trans-farnesyl diphosphate(3−)]: CHEBI:175763; formula C15H25O7P2, charge -3; SMILES CC(C)=CCC/C(C)=C/CC/C(C)=C/COP(=O)([O-])OP(=O)([O-])[O-]
Right side:
- germacrene D: CHEBI:49045; formula C15H24, charge 0; SMILES C=C1/C=C/C(C(C)C)CC/C(C)=C/CC1
- diphosphate [diphosphate(3−)]: CHEBI:33019; formula HO7P2, charge -3; SMILES O=P([O-])([O-])OP(=O)([O-])O
Reaction SMILES (left to right): CC(C)=CCC/C(C)=C/CC/C(C)=C/COP(=O)([O-])OP(=O)([O-])[O-]>>C=C1/C=C/C(C(C)C)CC/C(C)=C/CC1.O=P([O-])([O-])OP(=O)([O-])O
Status: approved, chemically balanced.
General form of 2 reaction(s):
- (2E,6E)-farnesyl diphosphate = (-)-germacrene D + diphosphate (RHEA:12016)
- (2E,6E)-farnesyl diphosphate = (+)-germacrene D + diphosphate (RHEA:30427)

Enzymes curated in Swiss-Prot (4 proteins, 4 organisms):
- Dictyostelium purpureum (Slime mold): TPS9, Terpene synthase 9 (F0ZK52; physiological direction left-to-right; experimental; PMID:30254228)
- Piper nigrum (Black pepper): TPS3, Terpene synthase 3 (A0A2R4QKX7; physiological direction left-to-right; experimental; PMID:29248443)
- Psilocybe cubensis (Psychedelic mushroom) (Stropharia cubensis): cubA, Cubebol synthase cubA (A0A8H8CMW1; physiological direction left-to-right; experimental; PMID:37614035)
- Xanthium strumarium (Rough cocklebur): TPS1, Sesquiterpene synthase TPS1 (A0A142BX70; physiological direction left-to-right; experimental; PMID:26858282)

Literature: PMID:30254228, PMID:23072391
